Pimethixene H1-Antihistamine Action
Source: PathBank, through Pathway Commons. Organism: Homo sapiens.
These relations were computed from reaction records, so a cited paper may support only one of the underlying steps.

Network:
- histamine affects HRH1 [PMID 2419744, 11238657, 12147327, 16354729, 18360087, 23333628].
- 1-phosphatidyl-1D-myo-inositol 4,5-bisphosphate is consumed under control of PLCB1 [PMID 11672421, 11752597, 15219998, 15343367, 17376402].
- 1-phosphatidyl-1D-myo-inositol 4,5-bisphosphate is used to produce 1D-myo-inositol 1,4,5-trisphosphate [PMID 7486687, 10579907, 11399424, 11672421, 11752597, 13678960 and 5 more]; 1,2-diacyl-sn-glycerol.
- PLCB1 controls production of 1D-myo-inositol 1,4,5-trisphosphate [PMID 1319997, 1328213, 1708307, 2558572, 3144974, 7683662 and 35 more]; 1,2-diacyl-sn-glycerol [PMID 1333955, 1374290, 1376928, 1599430, 1644792, 1705565 and 20 more].
- ITPR1 controls transport of the chemical calcium(2+) [PMID 1693919, 11413485, 12471263, 15545263, 16920709, 17429043 and 5 more].
- Found in complexes with one another: GNAQ, GNB1, GNG2, HRH1 [PMID 7972043, 9238069, 10518015, 15004227, 15782186, 16099817 and 3 more].
- GNAQ interacts with PLCB1 [PMID 11753430, 12193606, 16754659].
- NFKB1 interacts with PRKCB.

Genes (8): GNAQ, GNB1, GNG2, HRH1, ITPR1, NFKB1, PLCB1, PRKCB
Small molecules (5): 1,2-diacyl-sn-glycerol; 1-phosphatidyl-1D-myo-inositol 4,5-bisphosphate; 1D-myo-inositol 1,4,5-trisphosphate; calcium(2+); histamine